# RNA polymerase II-associated protein 3
KEGG ortholog K23002
Symbol: RPAP3

[Functional classification]
* KEGG Orthology (KO) > Brite Hierarchies > Protein families: genetic information processing > Transcription machinery
* Transcription machinery > Eukaryotic type > RNA polymerase II system > Other transcription-related factors > Others

[Genes in model organisms]
* Homo sapiens (human): RPAP3
* Mus musculus (house mouse): Rpap3
* Drosophila melanogaster (fruit fly): spag
* Arabidopsis thaliana (thale cress): TPR5
* Rattus norvegicus (rat): Rpap3
* Danio rerio (zebrafish): rpap3
* Oryza sativa japonica (Japanese rice): 4337703

[References]
* Jeronimo C et al. Systematic analysis of the protein interaction network for the human transcription machinery reveals the identity of the 7SK capping enzyme. Mol Cell 27:262-74 (2007) doi:10.1016/j.molcel.2007.06.027
* Ni L et al. RPAP3 interacts with Reptin to regulate UV-induced phosphorylation of H2AX and DNA damage. J Cell Biochem 106:920-8 (2009) doi:10.1002/jcb.22073
